MNXR203229: reaction in the MetaNetX namespace

Reaction: (R)-3-chloro-1,2-propanediol = (R)-epichlorohydrin + H2O
Mass and charge balanced.

The same reaction in each source database:
- Rhea 80783: (R)-epichlorohydrin + H2O = (R)-3-chloro-1,2-propanediol
